Organism: Escherichia coli K-12
Assembly: Heterohexamer

Components:
- malF (Maltose/maltodextrin transport system permease protein MalF, UniProt P02916), 1 copy
- malG (Maltose/maltodextrin transport system permease protein MalG, UniProt P68183), 1 copy
- malK (Maltose/maltodextrin import ATP-binding protein MalK, UniProt P68187), 2 copies
- crr (PTS system glucose-specific EIIA component, UniProt P69783), 2 copies

PDB structures: 4jbw
Evidence: physical interaction evidence used in manual assertion (ECO:0000353); intact:EBI-16061739
References: PMID 23770568

Complex: Enzyme IIA-maltose transport inhibitory complex
Complex Portal accession: CPX-1978
Also called: maltose transporter inhibitor complex; maltose transporter repressor complex; maltose transporter MalFGK2-EIIA-Glc complex; MalFGK2-EIIA-Glc complex; EIIA(Glc)-maltose transporter complex; EIIA(Glc)–MalFGK2 complex; MalG-MalH-2xMalK-PtgA complex

Binding of enzyme IIA (EIIA-Glc), a component of the glucose-specific phosphotransferase system, inhibits maltose transport from the periplasm to the cytoplasm. Two molecules of EIIA-Glc each bind allosterically to both subunits of MalK thereby fastening the maltose transporter in the open, inward-facing conformation which prevents the binding of maltose-loaded maltose binding protein MBP (MalE) (CPX-1932). Only the non-phosphorylated form of enzyme IIA functions as a maltose uptake inhibitor.

Gene Ontology: enzyme IIA-maltose transporter complex (GO:1990154); enzyme inhibitor activity (GO:0004857); negative regulation of transmembrane transport (GO:0034763); negative regulation of maltose transport (GO:1902344)